Deposition of Energy leads to Increase, Mutations
Key event relationship 1981, AOP-Wiki
Upstream event: Deposition of Energy
Downstream event: Increase, Mutations

Taxa (evidence): human (high), rat (high), mouse (high)
Life stages: All life stages (high)
Sex: Unspecific (high)

Part of:
- Deposition of energy leading to lung cancer (AOP 272)
- Deposition of energy leading to occurrence of cataracts (AOP 478)

Description:
Energy can be deposited on biomolecules from various forms of radiation. Radiation with high linear energy transfer (LET) tends to produce more complex, dense structural damage than low LET radiation; both, however, can lead to detrimental damage within a cell (Hada & Georgakilas, 2008; Okayasu, 2012; Lorat et al., 2015; Nikitaki et al., 2016). The DNA is particularly susceptible to damage which can be in the form of DNA strand breaks and the inadequate repair of these lesions can lead to mutations. DNA damage can be caused by direct and indirect mechanisms. Indirect involves formation of free radicals from the breakage of water molecules that can oxidize DNA and direct involves action on the DNA leading to strand breaks and complex lesions (Cannan & Pederson, 2016). Mutations may occur in germ cells or somatic cells; mutations in germ stem and progenitor cells are often of the greatest concern, as they may persist and be propagated to offspring. Regardless of the cell type, there are several different categories of mutations including: missense, nonsense, insertion, deletion, duplication, and frame-shift mutations. These mutations can present with different downstream effects which are not predictable but can potentially initiate a path to carcinogenesis.

Biological plausibility:
The biological rationale for linking direct deposition of energy by ionizing radiation to mutation induction is strong. The structural and functional relationships in this KER contribute sufficiently to the overall biological plausibility.
There are numerous studies that demonstrate, using various model systems, an increase in mutation frequency in response to radiation exposure (Russell et al., 1957; Winegar et al., 1994; Gossen et al., 1995; Suzuki & Hei 1996; Albertini et al., 1997; Dubrova et al., 1998; Kraemer et al., 2000; Dubrova, Plumb, et al., 2000; Canova et al., 2002; Dubrova et al., 2002; Dubrova & Plumb, 2002; Masumura et al., 2002; Somers et al., 2004; Burr et al., 2007; Ali et al., 2012; Bolsunovsky et al., 2016; Mcmahon et al., 2016; Matuo et al., 2018; Nagashima et al., 2018; Wu et al., 1999; Hei et al., 1997; Nagasawa and Little, 1999; Barnhart and Cox, 1979; Thacker at al., 1982; Zhu et al., 1982; Metting et al., 1992; Schwartz et al., 1991; Chen et al., 1984; Albertini et al., 1997). The process of mutation induction by radiation is initiated when cells are exposed to ionizing radiation. These high-energy waves or particles interact with the genetic material in the nucleus, damaging the DNA and triggering a cascade of signalling events and activities aimed at repairing the damage. It has been shown that various dose rates of radiation exposure can lead to distinct types of damage. High dose-rate radiation has been observed to generate a higher number of DNA strand breaks, resulting in a variety of mutations, including small base changes and deletions. Moreover, the likelihood of insufficient repair is elevated, contributing to an overall increase in mutation frequency. In contrast, low dose-rate radiation has been found to have a significantly lower mutation frequency, particularly in deletions and rearrangements (Brooks et al., 2016; Sankaranarayanan & Nikjoo, 2015). Of note, radiation is not likely to impact only one gene; more often than not, the random nature of energy deposition by radiation results in mutations to many genes and genomic sites clustered in the same area (Sankaranarayanan & Nikjoo, 2015; Adewoye et al., 2015). Many of the radiation-induced mutations have been documented as deletions (Gossen et al., 1995; Behjati et al., 2016), often of differing sizes in a number of different genes (Sankaranarayanan & Nikjoo, 2015). The mechanism for radiation-induced mutations is thought to be similar to the process for spontaneously-occurring mutations, as the structure of radiation-induced mutations examined at expanded simple tandem repeat (ESTR) loci was not found to differ from the structure of spontaneous mutations (Dubrova, 2005). Moreover, exposure to radiation may produce specific mutational signatures. Two ionizing radiation-specific mutational signatures were found when 12 radiation-induced secondary tumours across 4 different tumour types underwent whole-genome sequencing and bioinformatics processing. In particular, these radiation-exposed tumours were significantly enriched in small deletions and balanced inversions. These results were validated when the same mutational signatures were observed in radiation-exposed but not radiation-naïve prostate tumours from a previously-published dataset (Behjati et al., 2016). Similarly, another study examining mutations present in radiation-induced tumours of Nf1 heterozygous and wild-type mice revealed three distinctive mutational signatures. Interestingly, these signatures were found in all of the tumours regardless of its histology or of the animal’s genotype. Moreover, these signatures were still present after removal of the 33 most mutated samples from the analysis, after analysis of only the non-synonymous substitutions, and after analysis of only the synonymous substitutions (though the third mutational signature could not be extracted in this last analysis group) (Sherborne et al. 2015). There were also common cellular pathways that were found to be frequently mutated in the tumours of these mice. In sarcomas from mice of both genetic backgrounds (Nf1 heterozygous and wild-type), the top two pathways harbouring mutations were those influencing cellular assembly and organization, and those involved in cellular function and maintenance. Additionally, Ras pathways were commonly mutated in tumours from both genetic backgrounds. Specific to wild-type sarcomas, mutations were also found in cell cycle and cell signalling pathways (Sherborne et al., 2015). Supporting the finding that different genetic backgrounds in mice do not affect mutational signatures in tumours (Sherborne et al., 2015), there also does not appear to be strain-specific differences in ESTR mutational frequencies in response to radiation. One study examined five different strains of male mice that were irradiated and mated to unirradiated females at least 4 weeks post-irradiation. Although there was a difference in doubling doses between strains, the ESTR mutations themselves were not significantly different. Furthermore, there were no significant differences found between strains in terms of germline mutation induction (Dubrova, 2005).
Germline mutations have been further interrogated in studies examining the effects of radiation exposure on germ cells. There is evidence from mouse studies suggesting that the germ cells of radiation-exposed males have elevated ESTR mutations and that the offspring of these irradiated males inherit more ESTR mutations as a result of the germline mutations (Dubrova et al., 1998; Dubrova, Bersimbaev, et al., 2000; Dubrova & Plumb, 2002; Somers et al., 2004; Barber et al., 2009; Ali et al., 2012; T.E. Wilson et al., 2015). This was reviewed by Somers et al. (2006). Interestingly, in utero irradiation of embryos at day 12 resulted in increased ESTR mutations across several tissue types in males and females; however, only the offspring of the irradiated males showed an elevated ESTR mutation rate (Barber et al., 2009). On a genome-wide scale, the offspring of irradiated males were found to have significantly more clustered single nucleotide variants (SNVs) and insertion/deletion events compared to offspring from unirradiated fathers (Adewoye et al., 2015).
Human studies have also shown correlations in radiation exposure and increased germline mutations. This relationship was assessed in families exposed accidently to high doses of ionizing radiation after the Chernobyl accident in Ukraine, and in families living in close proximity to the Semipalatinsk nuclear test site in Kazakhstan. In both cases, germline mutations were evaluated using eight hypervariable minisatellite probes. In the Chernobyl study, the paternal mutation rate in the exposed group was significantly increased by 1.6-fold relative to an unexposed control group; there was, however, no significant difference in the maternal germline mutation rates between the exposed group and the unexposed control group (Dubrova et al., 2002C). In the Semipalatinsk study, analysis of families living in the affected region over three generations found that germline mutations in the first and second generation were significantly increased relative to unexposed families living in a low-radiation area. Overall, the germline mutation rate in the families exposed to radiation from this test site was doubled (Dubrova, Bersimbaev, et al., 2000).

Empirical evidence:
Overall, there is strong supporting evidence that direct deposition of energy increases the frequency of mutations. The evidence presented below is summarized in table 2, here (click link). In general, exposure to ionizing radiation has been documented to elevate mutation frequencies in a number of different studies spanning different models and cell types (Russell et al., 1957; Winegar et al., 1994; Gossen et al., 1995; Suzuki & Hei, 1996; Albertini et al., 1997; Kraemer et al., 2000; Canova et al., 2002; Dubrova & Plumb, 2002; Masumura et al., 2002; Bolsunovsky et al., 2016; Mcmahon et al., 2016; Matuo et al., 2018; Nagashima et al., 2018; Wu et al., 1999; Hei et al., 1997; Nagasawa and Little, 1999; Barnhart and Cox, 1979; Thacker at al., 1982; Zhu et al., 1982; Metting et al., 1992; Schwartz et al., 1991; Chen et al., 1984; Albertini et al., 1997) . Furthermore, several reviews outline evidence of the relationship specifically between radon gas exposure and mutation frequency (Jostes, 1996; Robertson et al., 2013; ICRP, 2005). At low doses (<1 Gy) the induction of mutations in cells has been observed for high-LET radiation such as alpha particles (Wu et al., 1999; Hei et al., 1997; Nagasawa and Little, 1999; Barnhart and Cox, 1979; Thacker at al., 1982; Zhu et al., 1982; Metting et al., 1992; Schwartz et al., 1991; Chen et al., 1984; Albertini et al., 1997).
Figure 1: Plot of example studies (y-axis) against equivalent dose (Sv) used to determine the empirical link between direct deposition of energy and increased cell mutation rates. The z-axis denotes the equivalent dose rate used in each study. The y-axis is ordered from low LET to high LET from top to bottom.
Figure 2: Plot of example studies (y-axis) against time scales used to determine the empirical link between direct deposition of energy and increased cell mutation rates. The z-axis denotes the equivalent dose rate used in each study. The y-axis is ordered from low LET to high LET from top to bottom.
Dose and Incidence Concordance
It is clear that increasing doses of ionizing radiation is concordant with increased incidence of mutations (see table under Quantitative Understanding of the Linkage). Extensive evidence from in vitro studies using human cells (Suzuki & Hei 1996; Canova et al., 2002), animal cells (Schmidt and Kiefer, 1998; Canova et al., 2002; Mcmahon et al., 2016; Nagashima et al., 2018), hybrid cell lines (Kraemer et al., 2000), yeast cells (Matuo et al., 2018), and bacteria (Bolsunovsky et al., 2016) demonstrates this concordance. In vivo studies using mice have also found a dose-dependent increase in mutations across several different types of radiation (Russell et al., 1957; Dubrova & Plumb 2002).
This relationship between radiation exposure and mutation incidence is impacted by several different factors. Higher LET radiation, such as high LET carbon ions and neutrons, were found to induce more mutations in comparison to radiation of a lower LET, including low LET carbon ions, gamma-rays and X-rays (Dubrova & Plumb, 2002; Matuo et al., 2018). Similarly, more mutations were present in the gametes of mice exposed to acute X-rays compared to those exposed to chronic gamma-rays (Russell et al., 1957). The tissue being irradiated may also have a role in determining mutant frequency, as whole body irradiation of mice led to a significant increase in mutations (mostly deletions) of the spleen, liver, lung and kidneys (Gossen et al., 1995; Masumura et al., 2002), but not the testis (Masumura et al., 2002). Furthermore, the specific kind of mutation may be dependent on the type of radiation. In one study, irradiation of the liver with carbon ions resulted in a significant increase in deletion mutations, while irradiation with X-rays or gamma-rays resulted in a significant increase in point mutations (Masumura et al., 2002).
Temporal Concordance
Temporal concordance is well established. As described above, energy deposition happens immediately upon radiation exposure, with an increased incidence of mutations documented days or weeks after irradiation (Russell et al., 1957; Winegar et al., 1994; Gossen et al., 1995; Albertini et al., 1997; Canova et al., 2002; Dubrova & Plumb, 2002; Masumura et al., 2002; Matuo et al., 2018; Nagashima et al., 2018).
Essentiality
Not identified.

Uncertainties and inconsistencies:
Uncertainties and inconsistencies in this KER are as follows:
- In a review paper describing the role ionizing radiation plays in elevating mutation frequency in the germline and therefore genetic risk, Sankaranarayanan & Nikjoo (2015) stated that most radiation-induced mutations tended to be deletions. In contrast, an examination of ESTR loci mutations in offspring and their irradiated fathers found that the ESTR mutations tended to be gains more often than losses (Dubrova ,2005). This may, however, highlight a characteristic specific to ESTR mutations rather than mutations in general.
- In a study examining the long-term of effects of in utero radiation exposure, males irradiated at embryonic day 12 showed significant increases in both somatic and germline ESTR mutations as adults, and produced offspring with significantly elevated ESTR mutations in their sperm (Barber et al., 2009). In contrast, male mice exposed to radiation during their neonatal days (6 - 8 days old) or pubertal stage (18 - 25 days) did not have increased mutations in adult spermatozoa, as mutant frequencies that were present in spermatogenesis stages immediately after radiation returned to normal levels later in the spermatogenesis process (Xu et al., 2008).
- Factors such as dose, dose-rate, tissue type and radiation quality can influence mutation rate induction (Hooker et al., 2004; Rydberg et al., 2005; Day et al., 2007; Okudaira et al., 2010; Brooks et al., 2016).
- Difference in measurements of mutational frequency can affect the interpretation of the data.

Known modulating factors:
There are several factors that have been documented to affect the relationship between direct deposition of energy and increased mutation frequency. The sex, age, and use of adaptive dosing have been demonstrated to affect the radiation-induced mutations present in offspring. In contrast to male mice, female mice that were irradiated in utero (Barber et al., 2009) or as adults (Ali et al., 2012)(Ali, 2012) did not produce offspring with increased ESTR mutations. This suggests that radiation-induced mutations are only heritable through the paternal line. As such, the age of the father may affect the mutant frequency in the offspring, as increased mutations were present in spermatogenic cells of older male mice relative to younger males both at baseline levels and post-irradiation (Xu et al., 2012). Lastly, the use of ‘adaptive’ radiation dosing, or giving a very small dose 24 hours prior to the full radiation dose, may also affect offspring’s mutational frequency. In male mice who received adaptive dosing relative to males who received only the full radiation dose, there were significant decreases in germline mutation frequencies and in the rate of paternal mutations in their offspring (Somers et al., 2004) .
The radiation-mutation relationship may also be impacted by the genetics of the organism, as the genotype appears to play an important role in determining how the biological system responds to radiation. In yeast with inactivated rad50 or rad52, the radiation-induced mutation frequency was significantly increased relative to wild-type yeast (Matuo et al., 2018). Msh2 knock-out mice (Burr et al., 2007) and medaka fish (Otozai et al., 2014) both had significantly increased baseline mutation frequencies relative to wild-type animals. Irradiation, however, did not change this mutation rate from baseline for these Msh2 knock-out animals (Burr et al., 2007; Otozai et al., 2014). Similarly, BRCA2 knock-out embryos had significantly elevated baseline mutation rates relative to wild-type littermates; however, in utero radiation was found to increase the mutation rate of all genotypes. Thus irradiated BRCA2 knock-out embryos also had a significantly increased mutation frequency relative to wild-type embryos by approximately three-fold (Tutt et al., 2002). Finally, baseline mutation levels in p53 knock-out medaka fish did not differ from wild-types; however, p53 knock-out fish exposed to radiation were found to have a 24-fold increase in mutation frequency relative to unirradiated p53 knock-out fish (Otozai et al., 2014). Construction of a dose response curve found the following mutation rates for wild-type, Msh2 knock-out, p53 knockout, and Msh2/p53 double knock-out medaka fish, respectively: 1.1x10-4 mutations/allele/Gy, 1.1x10-4 mutations/allele/Gy, 4.3x10-4 mutations/allele/Gy, and 5.6x10-4 mutations/allele/Gy (Otozai et al., 2014).
Finally, factors such as dose, dose-rate, tissue type and radiation quality can influence mutation rate induction (Suzuki & Hei ,1996; Hooker et al., 2004; Rydberg et al., 2005; Day et al., 2007; Okudaira et al., 2010; Brooks et al., 2016).

Quantitative understanding:
Below are representative examples of the mutation frequency rates across different studies. Overall, a quantitative understanding of this linkage suggests that mutation rates can be predicted and are dependent on the type and dose of radiation exposure.
Reference | Summary
Matuo et al., 2018 | Study of impact of high and low LET radiation (high LET: carbon ions, 25 keV/um, low LET: carbon ions, 13 keV/um) in the dose range of 0 - 200 Gy incident on Saccharomyces cerevisiae (yeast cells). Found a 24-fold increase over baseline of mutations from high LET radiation and an 11-fold increase for low LET radiation.
Nagashima et al, 2018 | Study of X-rays incident on GM06318-10 hamster cells in the dose range of 0-1 Gy. Found a calculated mutation rate of 19.0 ± 6.1 mutants per 104 survivors per Gy.
Albertini et al., 1997 | Study of T-lymphocytes from human peripheral blood exposed to low LET gamma-rays and high LET radon gas. Doses in the range 0.5 - 5 Gy (gamma-rays) and 0 - 1 Gy (radon gas). The calculated mutation rate was as follows: gamma-rays (0-2 Gy): 7.0x10-6 mutants / Gy, gamma-rays (2-4 Gy): 54.0x10-6 mutants / Gy, radon gas (0-1 Gy): 63.0x10-6 mutants / Gy.
Dubrova and Plumb 2002 | Study of paternal ESTR mutation rates in CBA/H mice. Mice exposed to acute low LET X-rays, chronic low LET gamma-rays and chronic high LET neutrons. X-rays in the 0 - 1 Gy dose (D) range, gamma-rays: 0 - 1 Gy & neutrons: 0 - 0.5 Gy. Calculated mutation rate (y) (of the form y = a + bD) as follows: X-rays (a, b := 0.111, 0.338), gamma-rays (a,b := 0.110, 0.373 ± 0.082), neutrons (a, b := 0.136, 1.135 ± 0.202).
McMahon et al., 2016 | Study across various studies of the HPRT gene in chinese hamster cells exposed to doses in the range of 1 - 6 Gy. Found 0.2 mutations in HPRT gene per 104 cells and 0.1 point mutations per 104 cells (1 Gy). At higher doses (6 Gy) observed 1.5 mutations per 104 cells and 0.4 point mutations per 104 cells.

Response-response relationship:
There is evidence of a positive response-response relationship between the radiation dose and the frequency of mutations (Russell et al., 1957; Suzuki & Hei, 1996; Albertini et al., 1997; Kraemer et al., 2000; Canova et al., 2002; Dubrova & Plumb, 2002; J.W. Wilson et al., 2015; Bolsunovsky et al., 2016; Mcmahon et al., 2016; Nagashima et al., 2018) . Most studies found that the response-response relationship was linear (Russell et al., 1957; Albertini et al., 1997; Canova et al., 2002; Dubrova et al., 2002; Nagashima et al., 2018). There were however, two exceptions. In a study using normal human bronchial epithelial cells irradiated with 1 - 6 Gy of gamma-rays, the relationship between the number of induced HPRT mutants and the radiation dose was described as non-linear (Suzuki & Hei, 1996) Similarly, in a study examining HPRT mutations in isolated peripheral blood T-lymphocytes irradiated with low LET gamma-rays, the slope of the line from 0 - 2 Gy differed from the slope at the 2 - 4 Gy interval; thus this was described as two different linear relationships or an overall linear-quadratic relationship (Albertini et al., 1997). In a study with V79 Chinese hamster cells, a curvilinear response was also seen as a result of x-ray response while a linear response was seen for Am-241 alpha-particle exposure (Schmidt and Keifer, 1998).

Time scale:
The time scale relationship between radiation exposure and the frequency of mutations is not well defined. Most studies look for manifestation of mutations days or weeks after irradiation, making it particularly difficult to pinpoint exactly when the mutations first occur. Analysis of various organs from mice after in vivo radiation found that mutations were present at 2 days (Winegar et al., 1994; Masumura et al., 2002) and 3 days (Gossen et al., 1995)(Gossen, 1995) post-exposure. Mutations were still present at 7 days and 14 days (Winegar et al., 1994), and 10 days and 21 days (Gossen, 1995) following irradiation. One study documented a doubling in the number of mutations from 7 to 14 days (Winegar et al., 1994) while the other reported a two-fold decrease from 3 to 21 days (Gossen et al., 1995).
An attempt to better define this time scale relationship was made in a study using Salmonella typhimurium bacteria. This study was designed to determine how mutation frequency was affected by constant cesium-137 gamma-ray radiation exposure at defined dose rates of 67.8 uGy/hour, 3.2 uGy/hour, and 0.6 uGy/hour; these mutation frequencies were compared to a control group exposed to background radiation levels (0.09 uGy/hour). Mutation frequencies were evaluated after 24, 48, 72 and 96 hours of constant exposure. At 24 hours, the 67.8 uGy/hour, 3.2 uGy/hour and 0.6 uGy/hour mutant frequencies were significantly higher than background exposure controls. Interestingly, however, these levels were decreased at 48 hours and continued to decline gradually towards control frequencies over time. This decline was proposed to be due to an elimination of the highly mutated cells, leaving behind an increasing number of cells that had adapted to the radiation and were thus more equipped for survival (Bolsunovsky et al., 2016). Other studies are required to build a more complete understanding of this timeline.

Feedback loops:
Not identified.

Taxonomic applicability:
The domain of applicability applies to single-celled organisms such as bacteria and yeast, eukaryotic cells, and multi-cellular organisms such as fish, mice and humans.

References:
Adewoye, A.B. et al. (2015), "Mutation induction in the mammalian germline.", Nature Comm. 6:(6684), doi:10.1038/ncomms7684.
Albertini, R.J. et al. (1997), "Radiation Quality Affects the Efficiency of Induction and the Molecular Spectrum of HPRT Mutations in Human T Cells", Radiat Res. 148(5 Suppl):S76-86
Ali, A.H.E., R.C. Barber & Y.E. Dubrova (2012), "The effects of maternal irradiation during adulthood on mutation induction and transgenerational instability in mice.", Mutat Res. 732:21–25. doi:10.1016/j.mrfmmm.2012.01.003.
Barber, R.C. et al. (2009), "The effects of in utero irradiation on mutation induction and transgenerational instability in mice.", Mutat Res. 664:6–12. doi:10.1016/j.mrfmmm.2009.01.011.
Barnhart BJ and SH Cox. 1979. Mutagenicity and Cytotoxicity of 4.4-MeV alpha-particles Emitted by Plutonium-238. Radiat Res. 80:542-548.
Behjati, S. et al. (2016), "Mutational signatures of ionzing radiation in second malignancies". 7:12605, doi:10.1038/ncomms12605.
Bolsunovsky, A. et al. (2016), "Low doses of gamma-radiation induce SOS response and increase mutation frequency in Escherichia coli and Salmonella typhimurium cells.", Ecotoxicol Environ Saf. 134:233–238. doi:10.1016/j.ecoenv.2016.09.009.
Brooks, A.L., D.G. Hoel & R.J. Preston (2016), "The role of dose rate in radiation cancer risk: evaluating the effect of dose rate at the molecular, cellular and tissue levels using key events in critical pathways following exposure to low LET radiation.", Int. J. Radiat. Biol. 92(8):405–426. doi:10.1080/09553002.2016.1186301.
Burr, K.L. et al. (2007), "The effects of MSH2 deficiency on spontaneous and radiation-induced mutation rates in the mouse germline.", 617(1-2):147–151. doi:10.1016/j.mrfmmm.2007.01.010.
Canova, S. et al. (2002), "Minisatellite and HPRT Mutations in V79 And Human Cells Irradiated with Gamma Rays.", Radiat Prot. Dosimetry, 99:207–209. doi: 10.1093/oxfordjournals.rpd.a006763
Chen DJ, Striniste GF, Tokita N. 1984. The Genotoxicity of Alpha Particles in Human Embryonic Skin Fibroblasts. Radiat Res. 100:321-327.
Day, T.K. et al. (2007), "Adaptive Response for Chromosomal Inversions in pKZ1 Mouse Prostate Induced by Low Doses of X Radiation Delivered after a High Dose.", Radiat Res. 167(6):682–692. doi:10.1667/rr0764.1.
Dubrova, Y.E. (2005), "Radiation-Induced Mutation at Tandem Repeat DNA Loci in the Mouse Germline: Spectra and Doubling Doses", Radiat Res., 163(2):200-207 doi: 10.1667/RR3296.
Dubrova, Y.E. et al. (2002), "Nuclear Weapons Tests and Human Germline Mutation Rate.", Science, 295(5557):1037, doi:10.1126/science.1068102.
Dubrova, Y.E. et al. (2002), "Elevated Minisatellite Mutation Rate in the Post-Chernobyl Families from Ukraine.", Am. J. Hum. Genet. 74(4):801-809, doi: 10.1086/342729.
Dubrova, Y.E. et al. (2000), "Induction of minisatellite mutations in the mouse germline by low-dose chronic exposure to Y -radiation and fission neutrons.", Mutat Res. 453(1):17–24. doi: 10.1016/s0027-5107(00)00068-3.
Dubrova. Y.E. et al. (1998), "Stage specificity, dose response, and doubling dose for mouse minisatellite germ-line mutation induced by acute radiation.", Proc. natl. Acad. Sci. 95(11):6251–6255. doi: 10.1073/pnas.95.11.6251.
Dubrova, Y.E. & M.A. Plumb (2002), "Ionising radiation and mutation induction at mouse minisatellite loci The story of the two generations.", Mutat Res., 499(2):143–150. doi: 10.1016/s0027-5107(01)00284-6.
Gossen, J.A. et al. (1995), "Spontaneous and X-ray-induced deletion mutations in a LacZ plasmid-based transgenic mouse model.", Mutat Res., 331(1):89–97.
Hada, M. & A.G. Georgakilas (2008), "Formation of Clustered DNA Damage after High-LET Irradiation: A Review.", J. Radiat. Res., 49(3):203–210. doi:10.1269/jrr.07123.
Hei TK, Wu LJ, Liu SX, Vannais D, Waldren CA, Randers-Pehrson G. 1997. Mutagenic effects of a single and an exact number of alpha particles in mammalian cells. Proc Natl Acad Sci USA. 94:1765-3770.
Hooker, A.M. et al. (2004), "Cancer-associated genes can affect somatic intrachromosomal recombination early in carcinogenesis.", Mutat Res. - Fundam Mol Mech Mutagen. 550(1–2):1–10. doi:10.1016/j.mrfmmm.2004.01.003.
Valentin J. (2005), "Low-dose Extrapolation of Radiation-related Cancer Risk.", Ann. ICRP, 35(4):1-140
Jostes, R.F. (1996), "Genetic, cytogenetic, and carcinogenic effects of radon: a review.", Mutat. Res. / Rev. in Genet. Toxicol. 340(2-3):125–139. doi: 10.1016/s0165-1110(96)90044-5.
Kraemer, S.M. et al., (2000), Measuring the Spectrum of Mutation Induced by Nitrogen Ions and Protons in the Human-Hamster Hybrid Cell Line ALC., Rad Res., 153:743-751. doi: 10.1667/0033-7587(2000)153[0743:mtsomi]2.0.co;2.
Lorat. Y. et al. (2015), "Nanoscale analysis of clustered DNA damage after high-LET irradiation by quantitative electron microscopy – The heavy burden to repair.", DNA Repair (Amst). 28:93–106. doi:10.1016/j.dnarep.2015.01.007.
Masumura, K. et al. (2002), "Heavy-Ion-Induced Mutations in the gpt Delta Transgenic Mouse : Comparison of Mutation Spectra Induced by Heavy-Ion , X-Ray , and - Y-Ray Radiation.", Envrion. Mol. Mutagen, 40(3):207–215. doi:10.1002/em.10108.
Matuo, Y. et al. (2018), "Biological effects of carbon ion beams with various LETs on budding yeast Saccharomyces cerevisiae.", Mutat Res Fund Mol Mech Mutagen. 810(November 2017):45–51. doi:10.1016/j.mrfmmm.2017.10.003.
McMahon, S.J. et al. (2016), "Mechanistic Modelling of DNA Repair and Cellular Survival Following Radiation-Induced DNA Damage.", Nat. Publ. Gr.(April):1–14. doi:10.1038/srep33290.
Metting NF, Palayoor ST, Macklis RM, Atcher RW, Liber HL, Little JB. 1992. Induction of Mutations by Bismuth-212 Alpha Particles at Two Genetic Loci in Human B-Lymphoblasts. Radiat Res. 132:339-345.
Nagasawa H, Robertson J, Little JB. 1990b. Induction of chromosomal aberrations and sister chromatid exchanges by alpha particles in density-inhibited cultures of mouse 10T1/2 and 3T3 cells. Int J Radiat Biol. 57(1):35-44.
Nagashima, H. et al. (2018), "Induction of somatic mutations by low-dose X-rays : the challenge in recognizing radiation-induced events.", J. Radiat. Res., 59(October 2017):11–17. doi:10.1093/jrr/rrx053.
Nikitaki, Z. et al. (2016), "Measurement of complex DNA damage induction and repair in human cellular systems after exposure to ionizing radiations of varying linear energy transfer ( LET ).", Free Radic Res., 5762. doi:10.1080/10715762.2016.1232484.
Okayasu, R. (2012), "Heavy ions — a mini review.", 1000:991–1000. doi:10.1002/ijc.26445.
Okudaira, N. et al. (2010), "Radiation Dose-Rate Effect on Mutation Induction in Spleen and Liver of gpt delta Mice.", Radiat Res. 173(2):138–147. doi:10.1667/rr1932.1.
Otozai, S. et al. (2014), "p53 -Dependent suppression of genome instability in germ cells.", Mutat. Res. 760:24–32. doi: 10.1016/j.mrfmmm.2013.12.004.
Robertson, A. et al. (2013), "The Cellular and Molecular Carcinogenic Effects of Radon Exposure: A Review.", Int. J. Mol. Sci., doi: 10.3390/ijms140714024.
Russell, W.L. et al. (1957), "Radiation Dose Rate and Mutation Frequency.", Science, 128(3338):1546-50. doi: 10.1126/science.128.3338.1546.
Rydberg, B. et al. (2005), "Dose-Dependent Misrejoining of Radiation-Induced DNA Double-Strand Breaks in Human Fibroblasts: Experimental and Theoretical Study for High- and Low-LET Radiation.", Radiat. Res. 163(5):526–534. doi:10.1667/RR3346.
Sankaranarayanan, K. & H. Nikjoo (2015), "Genome-based, mechanism-driven computational modeling of risks of ionizing radiation: The next frontier in genetic risk estimation?", Mutat Res. 764:1–15. doi:10.1016/j.mrrev.2014.12.003.
Schmidt, P. and J. Kiefer, (1998), Deletion-pattern analysis of a-particle and x-ray induced mutations at the HPRT locus of V79 Chinese hamster cells., Mutat Res. 412:149-161. doi: 10.1016/s0027-5107(98)00159-6.
Schwartz JL, Ashman CR, Atcher RW, Sedita BA, Shadley JD, Tang J, Whitlock JL, Rotmensch J. 1991. Differential locus sensitivity to mutation induction by ionizing radiations of different LETs in Chinese hamster ovary K1 cells. Carcinog. 12(9):1721-1726.
Sherborne, A.L. et al. (2015), "Mutational Analysis of Ionizing Radiation Induced Article Mutational Analysis of Ionizing Radiation Induced Neoplasms.", Cell Reports. 12(11):1915–1926. doi:10.1016/j.celrep.2015.08.015.
Somers, C.M. (2006), "Expanded simple tandem repeat (ESTR) mutation induction in the male germline: Lessons learned from lab mice.", Mutat Res., 598(1-2):35-49 doi:10.1016/j.mrfmmm.2006.01.018.
Somers, C.M. et al. (2004), "Gamma radiation-induced heritable mutations at repetitive DNA loci in out-bred mice.", Mutat. Res., 568(1):69–78. doi:10.1016/j.mrfmmm.2004.06.047.
Suzuki, K. & T.K. Hei (1996), "Mutation induction in gamma-irradiated primary human bronchial epithelial cells and molecular analysis of the HPRT- mutants.", Mutat Res., 349(1):33-41. doi: 10.1016/0027-5107(95)00123-9.
Thacker J, Stretch A, Goodhead DT. 1982. The Mutagenicity of Alpha-Particle from Plutonium-238. Radiat Res. 92:343-352.
Tutt, A.N.J. et al. (2002), "Disruption of Brca2 increases the spontaneous mutation rate in vivo : synergism with ionizing radiation.", EMBO Rep., 3(3):255–260. doi: 10.1093/embo-reports/kvf037.
Wilson, J.W. et al. (2015), "The effects of extremely low frequency magnetic fields on mutation induction in mice.", Mutat Res - Fundam Mol Mech Mutagen. 773:22–26. doi:10.1016/j.mrfmmm.2015.01.014.
Wilson, T.E. et al. (2015), "Large transcription units unify copy number variants and common fragile sites arising under replication stress.", Genome Res. 25(2):189–200. doi:10.1101/gr.177121.114.
Winegar, R.A. et al. (1994), "Radiation-induced point mutations, deletions and micronuclei in lacI transgenic mice.", Mutat Res., 307(2):479–487. doi: 10.1016/0027-5107(94)90258-5.
Wu LJ, Randers-Pehrson G, Xu A, Waldren CA, Geard CR, Yu ZL, Hei TK. 1999. Targeted cytoplasmic irradiation with alpha particles induces mutations in mammalian cells. Proc Natl Acad Sci USA. 96:4959-4964.
Xu, G. et al. (2008), "Recovery of a low mutant frequency after ionizing radiation-induced mutagenesis during spermatogenesis.", Mutat Res., 654(2):150–157. doi:10.1016/j.mrgentox.2008.05.012.
Xu, G. et al. (2012), "Ionizing radiation-induced mutant frequencies increase transiently in male germ cells of older mice.", Mutat Res., 744(2):135–139. doi:10.1016/j.mrgentox.2012.01.003.
Zhu LX, Waldren CA, Vannais D, Hei TK. 1996. Cellular and Molecular Analysis of Mutagenesis Induced by Charged Particles of Defined Linear Energy Transfer. Radiat Res. 145:251-259.